Progress on the study of the anticancer effects of artesunate
Progress on the study of the anticancer effects of artesunate. Xiulan Yang, et al. Oncol Lett. 2021 Nov;22(5):750. PMC8436334, F1

Anticarcinogenic mechanism of artesunate. Multiple molecular and signaling pathways regulate abnormal cell proliferation and migration, such as the NF-κB signaling pathway, the PI3K/Akt/mTOR signaling pathway and the JAK/STAT signaling pathway, among others, ultimately leading to tumorigenesis. Artesunate may affect the development of cancer by interfering with the cell cycle, proliferation, invasion, angiogenesis and apoptosis of cancer cells by acting on different sites. EMT, epithelial-mesenchymal transition.
